Pathway: UMP biosynthesis via de novo pathway
Organism: Pyropia yezoensis (Susabi-nori) (Porphyra yezoensis)

Class: Pyrimidine metabolism

Sub-pathway: (S)-dihydroorotate from bicarbonate
Step 1 of 3: Carbamoyl phosphate synthase small chain, gene carA, UniProt Q1XDT6, EC 6.3.5.5
  hydrogencarbonate + L-glutamine + 2 ATP + H2O = carbamoyl phosphate + L-glutamate + 2 ADP + phosphate + 2 H(+) [RHEA:18633]
  L-glutamine + H2O = L-glutamate + NH4(+) [RHEA:15889]
  Location: Plastid, chloroplast
  Function: Small subunit of the glutamine-dependent carbamoyl phosphate synthetase (CPSase). CPSase catalyzes the formation of carbamoyl phosphate from the ammonia moiety of glutamine, carbonate, and phosphate donated by ATP, constituting the first step of 2 biosynthetic pathways, one leading to arginine and/or urea and the other to pyrimidine nucleotides. The small subunit (glutamine amidotransferase) binds and cleaves glutamine to supply the large subunit with the substrate ammonia.
  Evidence for the pathway: by sequence model
